Nms (MGI:MGI:3583618)
GO-CAM causal activity model. Organism: Mus musculus.

Annotated activities:
- Nms has G protein-coupled receptor binding [PMID 15635449]
- Nms acts causally upstream of or within neuropeptide signaling pathway [PMID 15635449]
- Nms acts causally upstream of or within locomotor rhythm [PMID 15635449]